PHO12 (SGD:S000001258)
Organism: Saccharomyces cerevisiae S288C
Type: Gene Ontology causal activity model

Annotated activities:
- PHO12 has acid phosphatase activity; input 1-naphthyl dihydrogen phosphate [direct assay: PMID 8817921]
- PHO12 has no recorded biological process [no data found: GO_REF:0000015]
Other statements:
- PHO12 (located in fungal-type vacuole) [high throughput direct assay: PMID 14562095]